tesaglitazar
Cricetinae, Comparative Toxicogenomics Database, MeSH C501413

Tesaglitazar results in increased expression of mRNA:
- VEGFA (PMID 22131108)

Tesaglitazar results in increased expression of protein:
- VEGFA (PMID 22131108)
